Unassigned in Blattabacterium cuenoti
Subsystem of González-Domenech2012_MetabolicNetwork_iCG238 (BioModels MODEL1110130000), a genome-scale metabolic model of Blattabacterium cuenoti. It holds 3 reactions and 2 genes.

reaction | equation | compartment | EC | gene rule | PMID
catalase | 2 Hydrogen peroxide_H2O2 → 2 H2O_H2O + O2_O2 | cytosol | 1.11.1.6 | BLBBGE_349 | -
HCO3 equilibration reaction | CO2_CO2 + H2O_H2O ⇌ H+_H + Bicarbonate_CHO3 | cytosol | 4.2.1.1 | - | -
superoxide dismutase | 2 H+_H + 2 Superoxide anion_O2 → Hydrogen peroxide_H2O2 + O2_O2 | cytosol | 1.15.1.1 | BLBBGE_293 | -